Sodium/potassium-transporting ATPase gamma chain (gene FXYD2, UniProt Q04645, BMDBP01033)

Organism: Bos taurus
Type: enzyme
General function: Involved in ion channel activity
Specific function: May be involved in forming the receptor site for cardiac glycoside binding or may modulate the transport function of the sodium ATPase.

Pathways:
Kidney Function (SMP0119376); Trehalose Degradation (SMP0087263)

Associated metabolites:
Potassium; Sodium